# CD80 antigen
KEGG ortholog K05412
Symbol: CD80

Pathways:
  Virion - Adenovirus (map03267)
  Cell adhesion molecules (map04514)
  IgSF CAM signaling (map04517)
  Toll-like receptor signaling pathway (map04620)
  Intestinal immune network for IgA production (map04672)
  Type I diabetes mellitus (map04940)
  Autoimmune thyroid disease (map05320)
  Systemic lupus erythematosus (map05322)
  Rheumatoid arthritis (map05323)
  Allograft rejection (map05330)
  Graft-versus-host disease (map05332)
  Viral myocarditis (map05416)

Functional classification:
  KEGG Orthology (KO) > Brite Hierarchies > Protein families: signaling and cellular processes > CD molecules
  CD molecules > Proteins

Genes in model organisms:
  Homo sapiens (human): CD80
  Mus musculus (house mouse): Cd80
  Rattus norvegicus (rat): Cd80
  Danio rerio (zebrafish): 103908881

References:
  Freeman GJ et al. B7, a new member of the Ig superfamily with unique expression on activated and neoplastic B cells. J Immunol 143:2714-22 (1989) PMID:2794510
  Chen L. Co-inhibitory molecules of the B7-CD28 family in the control of T-cell immunity. Nat Rev Immunol 4:336-47 (2004) doi:10.1038/nri1349
